A KEGG ortholog group

Pathways
- Amyotrophic lateral sclerosis (map05014)

Diseases
- Amyotrophic lateral sclerosis (ALS) (H00058)

Functional classification
- KEGG Orthology (KO) > Brite Hierarchies > Protein families: genetic information processing > Transfer RNA biogenesis
- KEGG Orthology (KO) > Brite Hierarchies > Protein families: signaling and cellular processes > Glycosaminoglycan binding proteins
- Transfer RNA biogenesis > Eukaryotic type > tRNA degradation factors > Other tRNA degradation factors
- Glycosaminoglycan binding proteins > Heparan sulfate / Heparin > Others

The ortholog described above: angiogenin
KEGG ortholog K16631
Symbol: ANG, RNASE5
EC: 3.1.27.-

Genes in model organisms
- Homo sapiens (human): ANG
- Mus musculus (house mouse): Ang, Ang3, Ang2, Ang4, Ang5, Ang6
- Rattus norvegicus (rat): Ang, Ang2
- Danio rerio (zebrafish): rnasel2, rnasel3

Cross-references
- GO: 0004522

References
- Yamasaki S et al. Angiogenin cleaves tRNA and promotes stress-induced translational repression. J Cell Biol 185:35-42 (2009) doi:10.1083/jcb.200811106
- Saxena SK et al. Angiogenin is a cytotoxic, tRNA-specific ribonuclease in the RNase A superfamily. J Biol Chem 267:21982-6 (1992) PMID:1400510
